# Hydrocortisone, fradiomycin sulfate, dibucaine hydrochloride and esculoside
KEGG drug D04699
Also called: Proctosedyl (TN)

## Properties
* Component: Hydrocortisone, Fradiomycin sulfate, Dibucaine hydrochloride, Esculoside

## Efficacy
* Anti-inflammatory, Hemorrhoid agent

## Classification
* Therapeutic category of drugs in Japan > 2  Agents affecting individual organs > 25  Urogenital and anal organ agents > 255  Hemorrhoidal preparations > 2559  Others

## Comment
* Therapeutic category: 2559
* Product: D04699<JP>

## Cross-references
* PubChem: 17398142
